Organism: Streptomyces coelicolor A3(2)
Source: Abasy Atlas (part 2 of 2)

- SCO6907: weak evidence
- SCO6906: weak evidence
- SCO6908: weak evidence
- sigI (SCO3068): weak evidence
- SCO4250: weak evidence
- SCO2566: weak evidence
- cysA (SCO3920): weak evidence
- SCO1967: strong evidence
- add1 (SCO4901): weak evidence
- SCO4132: weak evidence
- SCO4133: weak evidence
- SCO4130: weak evidence
- SCO0166: weak evidence
- SCO4134: weak evidence
- SCO4135: weak evidence
- SCO0215: weak evidence
- SCO0214: weak evidence
- SCO4240: weak evidence
- SCO4242: weak evidence
- SCO4249: strong evidence
- SCO5667: weak evidence
- SCO6413: weak evidence
- SCO1360: weak evidence
- SCO1374: weak evidence
- SCO5716: weak evidence
- SCO5710: weak evidence
- SCO2725: weak evidence
- SCO4404: weak evidence
- SCO1298: weak evidence
- lgt2 (SCO7822): weak evidence
- SCO1296: weak evidence
- SCO1297: weak evidence
- SCO2923: weak evidence
- SCO2922: weak evidence
- SCO2921: weak evidence
- SCO2926: weak evidence
- SCO2925: weak evidence
- SCO2924: weak evidence
- SCO2928, transcription regulator AsnC: weak evidence
- SCO2589: weak evidence
- purU (SCO4403): weak evidence
- SCO5288: weak evidence
- SCO2581: weak evidence
- SCO2580: weak evidence
- SCO2582: weak evidence
- SCO2856: weak evidence
- SCO2855: weak evidence
- SCO2854: weak evidence
- SCO5041: weak evidence
- SCO5040: weak evidence
- SCO1741: weak evidence
- SCO5045: weak evidence
- SCO5049: weak evidence
- SCO5048: weak evidence
- purN (SCO4813): weak evidence
- SCO1583: weak evidence
- SCO5445: weak evidence
- SCO5446: weak evidence
- SCO5912: weak evidence
- SCO5910: weak evidence
- SCO5448: weak evidence
- SCO5918: weak evidence
- map (SCO4724): weak evidence
- SCO2454: weak evidence
- SCO2453: weak evidence
- SCO2452: weak evidence
- SCO2450: weak evidence
- SCO4383: weak evidence
- SCO4382: weak evidence
- SCO1639: weak evidence
- SCO1636: weak evidence
- SCO1634: weak evidence
- SCO1635: weak evidence
- SCO3852: weak evidence
- SCO3856: weak evidence
- SCO3857: weak evidence
- SCO3184: weak evidence
- SCO3185: weak evidence
- SCO2211: weak evidence
- SCO2213, regulatory protein: weak evidence
- SCO2212: weak evidence
- SCO2369: weak evidence
- SCO6223: weak evidence
- SCO6224: weak evidence
- SCO3076: weak evidence
- SCO3077: weak evidence
- SCO3075: weak evidence
- SCO3079: weak evidence
- SCO3278: weak evidence
- SCO3279: weak evidence
- SCO6034: weak evidence
- SCO6130: weak evidence
- SCO6131: weak evidence
- SCO6822: weak evidence
- SCO6823: weak evidence
- SCO6820: weak evidence
- SCO6821: weak evidence
- SCO6824: weak evidence
- SCO4419: weak evidence
- SCO6033: weak evidence
- cobB (SCO1852): weak evidence
- SCO7195: weak evidence
- SCO7194: weak evidence
- SCO7196: weak evidence
- SCO7191: weak evidence
- SCO7190: weak evidence
- SCO7193: weak evidence
- SCO7192: weak evidence
- SCO6730: weak evidence
- SCO7358: weak evidence
- SCO7357: weak evidence
- SCO7356: weak evidence
- SCO7355: weak evidence
- SCO7354: weak evidence
- SCO7176: strong evidence
- SCO7175: weak evidence
- SCO7171: weak evidence
- SCO7179: weak evidence
- SCO4899: weak evidence
- SCO0772: weak evidence
- SCO0778: weak evidence
- SCO0779: weak evidence
- argF (SCO5976): weak evidence
- SCO4094: weak evidence
- SCO4097: weak evidence
- SCO4091, DNA-binding protein: weak evidence
- SCO4090: weak evidence
- SCO4093: weak evidence
- SCO4092: weak evidence
- SCO1913: weak evidence
- SCO1911: weak evidence
- SCO1910: weak evidence
- SCO7775: weak evidence
- SCO7774: weak evidence
- SCO7776: weak evidence
- SCO4876: weak evidence
- SCO1825: weak evidence
- SCO1824: weak evidence
- SCO1823: weak evidence
- SCO5707: strong evidence
- SCO2738: weak evidence
- SCO2739: weak evidence
- SCO2625: weak evidence
- SCO2736: weak evidence
- SCO1138: weak evidence
- SCO4479: weak evidence
- prs (SCO3123): weak evidence
- SCO2936: weak evidence
- SCO2937: weak evidence
- SCO3519: weak evidence
- SCO3518: weak evidence
- SCO3511: weak evidence
- SCO3510: weak evidence
- SCO3513: weak evidence
- SCO3512: weak evidence
- SCO4505: weak evidence
- infA (SCO4725): weak evidence
- SCO1007: weak evidence
- SCO1009: weak evidence
- SCO1008: weak evidence
- SCO2821: weak evidence
- SCO5050: weak evidence
- SCO5051: weak evidence
- SCO5904: weak evidence
- SCO5905: weak evidence
- SCO5907: weak evidence
- SCO5456: weak evidence
- SCO5901: weak evidence
- SCO5902: weak evidence
- SCO5903: weak evidence
- SCO5458: weak evidence
- SCO5459: weak evidence
- SCO5908: weak evidence
- SCO5909: weak evidence
- SCO1022: weak evidence
- SCO1753: weak evidence
- pgi1 (SCO6659): weak evidence
- SCO2446: weak evidence
- SCO2447: weak evidence
- SCO2441: weak evidence
- SCO2443: weak evidence
- SCO2449: weak evidence
- allB (SCO6247): weak evidence
- SCO1649: weak evidence
- SCO1645: weak evidence
- SCO2590: weak evidence
- SCO3863: weak evidence
- SCO3862: weak evidence
- SCO3882: weak evidence
- SCO2208, carboxylesterase: weak evidence
- SCO2209, transcriptional regulator: weak evidence
- SCO2206: weak evidence
- SCO2204: weak evidence
- SCO2205: weak evidence
- SCO2203: weak evidence
- SCO2201: weak evidence
- SCO6584: weak evidence
- hisG (SCO1438): weak evidence
- SCO6581: weak evidence
- SCO6580: weak evidence
- SCO6582: weak evidence
- cyc1 (SCO5222): weak evidence
- SCO3082: strong evidence
- SCO3080: weak evidence
- SCO6108: weak evidence
- SCO4131: weak evidence
- SCO6367: weak evidence
- SCO6366: weak evidence
- SCO6368: weak evidence
- SCO4290: weak evidence
- SCO6697: weak evidence
- SCO6698: weak evidence
- SCO7180: weak evidence
- SCO7181: weak evidence
- SCO7185: weak evidence
- SCO6215: weak evidence
- SCO6217: weak evidence
- SCO6216: weak evidence
- SCO7340: strong evidence
- SCO7160: weak evidence
- SCO0690: weak evidence
- SCO0347: weak evidence
- SCO4883: weak evidence
- SCO4886: weak evidence
- SCO4884: weak evidence
- SCO4885: weak evidence
- SCO7507: weak evidence
- iolG (SCO7254): weak evidence
- SCO7502: weak evidence
- SCO7500: weak evidence
- SCO7501: weak evidence
- SCO7508: weak evidence
- SCO7509: weak evidence
- SCO1900: weak evidence
- SCO1902: weak evidence
- SCO1903: weak evidence
- SCO1907: weak evidence
- SCO1909: weak evidence
- SCO7766: weak evidence
- SCO7767: weak evidence
- SCO7765: weak evidence
- SCO7768: weak evidence
- SCO0233: weak evidence
- SCO0234: weak evidence
- def4 (SCO5221): weak evidence
- prcB (SCO1644): weak evidence
- prcA (SCO1643): weak evidence
- SCO4262, hypothetical protein: strong evidence
- SCO2608: weak evidence
- SCO1550: weak evidence
- SCO1686: weak evidence
- SCO0406: weak evidence
- SCO6743: weak evidence
- SCO4867: weak evidence
- SCO4644: weak evidence
- SCO1837: weak evidence
- SCO4868: weak evidence
- SCO5846: weak evidence
- SCO1127: weak evidence
- SCO5119: weak evidence
- SCO5118: weak evidence
- SCO5117: weak evidence
- gcvT (SCO5472): weak evidence
- SCO1128: weak evidence
- SCO1129: weak evidence
- SCO5113: weak evidence
- SCO5112: weak evidence
- SCO4460: weak evidence
- SCO4461: weak evidence
- SCO4462: weak evidence
- SCO5596: weak evidence
- rpmB2 (SCO3429): weak evidence
- SCO4001: weak evidence
- SCO2131: weak evidence
- SCO2905: weak evidence
- SCO2906: weak evidence
- SCO2903: weak evidence
- SCO3509: weak evidence
- f42a (SCO5038): weak evidence
- SCO4514: weak evidence
- SCO4515: weak evidence
- SCO4516: weak evidence
- SCO4512: weak evidence
- SCO2692: weak evidence
- SCO5023: weak evidence
- SCO5022: weak evidence
- SCO5021: weak evidence
- SCO5020: weak evidence
- SCO1012: weak evidence
- SCO1013: weak evidence
- SCO1010: weak evidence
- SCO1011: weak evidence
- SCO5930: weak evidence
- SCO5933: weak evidence
- SCO2471: weak evidence
- SCO2470: weak evidence
- SCO2472: weak evidence
- SCO5331: weak evidence
- SCO2479: weak evidence
- SCO1654: weak evidence
- SCO1655: weak evidence
- SCO2875: weak evidence
- SCO2877: weak evidence
- SCO2876: weak evidence
- SCO3872: weak evidence
- SCO3870: weak evidence
- SCO3871: weak evidence
- SCO2879: weak evidence
- SCO4152: weak evidence
- SCO6742: weak evidence
- tdk (SCO5845): weak evidence
- SCO6593: weak evidence
- SCO6596: weak evidence
- SCO6597: weak evidence
- SCO6594: weak evidence
- SCO6595: weak evidence
- SCO6835: weak evidence
- SCO6116: weak evidence
- SCO6114: weak evidence
- SCO6115: weak evidence
- SCO6112: weak evidence
- SCO6113: weak evidence
- ptpA (SCO3921): weak evidence
- SCO6686: weak evidence
- SCO6687: weak evidence
- SCO1783: weak evidence
- SCO6202: weak evidence
- SCO6200: weak evidence
- SCO6201: weak evidence
- SCO6207: strong evidence
- SCO6756: weak evidence
- SCO6757: weak evidence
- SCO6758: weak evidence
- SCO6759, phytoene synthase: weak evidence
- SCO6208: weak evidence
- SCO6209: weak evidence
- SCO0688: weak evidence
- SCO0689: weak evidence
- SCO7159: weak evidence
- SCO7402: weak evidence
- SCO7401: weak evidence
- SCO7400: weak evidence
- SCO6978: weak evidence
- SCO6979: weak evidence
- SCO6972: weak evidence
- SCO6973: weak evidence
- SCO6974: weak evidence
- SCO6975: weak evidence
- SCO7083: weak evidence
- SCO7087: weak evidence
- SCO7086: weak evidence
- SCO7085: weak evidence
- SCO7084: weak evidence
- SCO0752: weak evidence
- SCO0753: weak evidence
- SCO7089: weak evidence
- SCO0754: weak evidence
- SCO7572: weak evidence
- SCO7571: weak evidence
- SCO7570: weak evidence
- SCO7579: weak evidence
- SCO3395: weak evidence
- SCO2347: weak evidence
- SCO4070: weak evidence
- SCO4983: weak evidence
- SCO4984: weak evidence
- SCO1933: weak evidence
- SCO1932: weak evidence
- SCO7798: weak evidence
- SCO7797: weak evidence
- SCO7796: weak evidence
- SCO7795: weak evidence
- SCO7794: weak evidence
- SCO1333: weak evidence
- SCO4219: weak evidence
- SCO4218: weak evidence
- SCO0110: weak evidence
- SCO0225: weak evidence
- SCO4183: weak evidence
- SCO4181: weak evidence
- acsA (SCO3563): weak evidence
- SCO4679: weak evidence
- SCO4678: weak evidence
- SCO0535: weak evidence
- SCO4859: weak evidence
- SCO4858: weak evidence
- SCO4455: weak evidence
- SCO4454: weak evidence
- SCO4325: weak evidence
- SCO4324: weak evidence
- SCO4323: weak evidence
- SCO4322: weak evidence
- SCO4321: weak evidence
- pth (SCO3125): weak evidence
- SCO5100: weak evidence
- pta (SCO5425): weak evidence
- SCO4699: weak evidence
- SCO4698: weak evidence
- SCO5588: weak evidence
- SCO2918: weak evidence
- SCO2917: weak evidence
- SCO2914: strong evidence
- SCO6236: weak evidence
- SCO4521: weak evidence
- SCO5039: weak evidence
- SCO4523: weak evidence
- SCO4522: weak evidence
- SCO2686: weak evidence
- SCO4524: weak evidence
- SCO4527: weak evidence
- SCO4529: weak evidence
- SCO4528: weak evidence
- SCO1793: weak evidence
- SCO1792: weak evidence
- atpF (SCO5369): weak evidence
- SCO5036: weak evidence
- SCO5037: weak evidence
- hemB (SCO3311): weak evidence
- SCO5485: weak evidence
- SCO5928: weak evidence
- SCO5929: weak evidence
- SCO5926: weak evidence
- SCO5927: weak evidence
- SCO5925: weak evidence
- SCO5922: weak evidence
- SCO5921: weak evidence
- SCO2469: weak evidence
- SCO2467: weak evidence
- SCO2462: weak evidence
- SCO5329: weak evidence
- SCO2460: weak evidence
- prfA (SCO5360): weak evidence
- SCO1463: weak evidence
- SCO2862: weak evidence
- SCO2861: weak evidence
- trmD (SCO5594): weak evidence
- cyp158a2 (SCO1207): weak evidence
- SCO3791: strong evidence
- SCO3799: weak evidence
- SCO3798: weak evidence
- SCO6568: weak evidence
- SCO6560: weak evidence
- SCO2310: weak evidence
- SCO2311: weak evidence
- SCO2312: weak evidence
- SCO2417: weak evidence
- SCO6169: strong evidence
- SCO2318: weak evidence
- SCO2319: weak evidence
- SCO1888: weak evidence
- SCO6309: weak evidence
- rpsR2 (SCO3425): weak evidence
- SCO6303: weak evidence
- trpD1 (SCO2147): weak evidence
- SCO6304: weak evidence
- SCO3137: weak evidence
- SCO3133: weak evidence
- SCO3138: weak evidence
- SCO6412: weak evidence
- SCO6411: weak evidence
- SCO6834: weak evidence
- SCO7410: weak evidence
- SCO7411: weak evidence
- SCO0109: weak evidence
- SCO7092: weak evidence
- SCO7094: weak evidence
- SCO6428: weak evidence
- SCO7569: weak evidence
- secA (SCO3005): weak evidence
- SCO0780: weak evidence
- secE (SCO4646): weak evidence
- coaX (SCO3380): weak evidence
- SCO4067: weak evidence
- SCO0033: weak evidence
- SCO4990: weak evidence
- SCO4991: weak evidence
- SCO4993: weak evidence
- SCO4996: weak evidence
- secY (SCO4722): weak evidence
- coaD (SCO5568): weak evidence
- SCO1925: weak evidence
- SCO7788: weak evidence
- SCO7789: weak evidence
- SCO7786: weak evidence
- SCO7787: weak evidence
- SCO7781: weak evidence
- SCO4208: weak evidence
- SCO1325: weak evidence
- SCO1327: weak evidence
- SCO1328: weak evidence
- SCO1329: weak evidence
- SCO0257: weak evidence
- SCO0256: weak evidence
- SCO4206: weak evidence
- SCO4207: weak evidence
- SCO4193: weak evidence
- panB (SCO2256): weak evidence
- SCO4860: weak evidence
- SCO1499: weak evidence
- SCO1835: weak evidence
- SCO5629: weak evidence
- SCO5004: weak evidence
- SCO1784: weak evidence
- SCO1785: weak evidence
- SCO1782: weak evidence
- SCO5003: weak evidence
- SCO5550: weak evidence
- SCO1078: weak evidence
- SCO1075: weak evidence
- SCO1076: weak evidence
- SCO6880: weak evidence
- SCO0813: weak evidence
- SCO0812: weak evidence
- SCO6881: weak evidence
- SCO4588: weak evidence
- SCO3301: weak evidence
- SCO5484: weak evidence
- SCO5487: weak evidence
- SCO5486: weak evidence
- SCO5114: weak evidence
- SCO2418: weak evidence
- SCO1677: weak evidence
- pup (SCO1646): weak evidence
- SCO2416: weak evidence
- SCO2783, monooxygenase: weak evidence
- SCO2782, pyridoxal-dependent decarboxylase: weak evidence
- SCO2785, hypothetical protein: weak evidence
- SCO2784, aceytltranferase: weak evidence
- SCO2899: weak evidence
- SCO2898: weak evidence
- SCO2896: weak evidence
- SCO2895: weak evidence
- SCO2894: weak evidence
- tatA (SCO1633): weak evidence
- SCO2526: weak evidence
- SCO3309: weak evidence
- SCO3305: weak evidence
- SCO3306: weak evidence
- SCO3300: weak evidence
- SCO2258: weak evidence
- SCO3302: weak evidence
- SCO2091: weak evidence
- SCO2090: weak evidence
- SCO6578: weak evidence
- SCO6579: weak evidence
- SCO6576: weak evidence
- SCO6577: weak evidence
- SCO7747: weak evidence
- SCO6170: strong evidence
- SCO6171: weak evidence
- SCO2323: weak evidence
- SCO2329: weak evidence
- SCO6179, nucleotide-sugar dehydratase: weak evidence
- SCO3232, CDA peptide synthetase III: weak evidence
- SCO3233, hydrolase: weak evidence
- dtd (SCO4182): weak evidence
- SCO6319: weak evidence
- SCO6310: weak evidence
- SCO7313: weak evidence
- SCO7312: weak evidence
- SCO3126: weak evidence
- SCO3120: weak evidence
- SCO3121: weak evidence
- SCO7319: weak evidence
- SCO7318: weak evidence
- SCO3128: weak evidence
- SCO6773: weak evidence
- SCO6774: weak evidence
- SCO6775: weak evidence
- SCO7429: weak evidence
- SCO0101: weak evidence
- SCO6167: weak evidence
- SCO7130: weak evidence
- SCO7136: weak evidence
- SCO6795: weak evidence
- SCO6796: weak evidence
- SCO6797: weak evidence
- SCO6798: weak evidence
- pqrB (SCO1567), transmembrane-transport protein: weak evidence
- SCO7551: weak evidence
- SCO7550: weak evidence
- SCO7553: weak evidence
- SCO7552: weak evidence
- SCO7045: weak evidence
- SCO7043: weak evidence
- SCO7042: weak evidence
- SCO7041: weak evidence
- SCO5430: weak evidence
- ctaB (SCO1934): weak evidence
- ctaC (SCO2156): weak evidence
- clpS (SCO2916): weak evidence
- SCO5778: weak evidence
- SCO7444: weak evidence
- SCO0244: weak evidence
- SCO6172: weak evidence
- SCO7627: weak evidence
- SCO1863, hypothetical protein: weak evidence
- afsR (SCO4426), regulatory protein: weak evidence
- SCO1860: weak evidence
- SCO5834: weak evidence
- SCO1404: weak evidence
- SCO0316: weak evidence
- SCO1407: weak evidence
- SCO0641: weak evidence
- SCO3230, CDA peptide synthetase I: weak evidence
- SCO4838: weak evidence
- SCO2328: weak evidence
- SCO1153: weak evidence
- SCO4835: weak evidence
- SCO1400: weak evidence
- SCO1403: weak evidence
- SCO4513: weak evidence
- arc (SCO1648): weak evidence
- SCO5638: weak evidence
- thyX (SCO5743): weak evidence
- SCO4146: weak evidence
- SCO5632: weak evidence
- SCO5630: weak evidence
- SCO5631: weak evidence
- SCO4239: weak evidence
- SCO4948: weak evidence
- SCO5012: weak evidence
- SCO5010: weak evidence
- SCO5011: weak evidence
- SCO5017: weak evidence
- SCO2062: weak evidence
- SCO2063: weak evidence
- SCO5019: weak evidence
- SCO2065: weak evidence
- SCO4548: weak evidence
- SCO4543: weak evidence
- SCO4542: weak evidence
- SCO4541: weak evidence
- SCO1994: weak evidence
- SCO4547: weak evidence
- SCO4544: weak evidence
- SCO5120: weak evidence
- SCO5945: weak evidence
- SCO3424: weak evidence
- SCO3426: weak evidence
- SCO3421: weak evidence
- SCO3423: weak evidence
- SCO3422: weak evidence
- SCO1689: weak evidence
- SCO1688: weak evidence
- SCO1687: weak evidence
- SCO2401: weak evidence
- SCO2404: weak evidence
- SCO2405: weak evidence
- SCO5300: weak evidence
- SCO5301: weak evidence
- SCO2790: weak evidence
- SCO2792, AraC family transcription regulator: weak evidence
- SCO2794: weak evidence
- SCO2795: weak evidence
- SCO6707: weak evidence
- SCO2884: weak evidence
- atpH (SCO5370): weak evidence
- SCO3339: weak evidence
- SCO3338: weak evidence
- SCO2241: weak evidence
- SCO2246: weak evidence
- SCO2245: weak evidence
- SCO3331: weak evidence
- SCO3330: weak evidence
- SCO3333: weak evidence
- SCO3332: weak evidence
- SCO2538: weak evidence
- vanX (SCO3596), D-alanine:D-alanine dipeptidase: weak evidence
- SCO6548: weak evidence
- SCO6096: weak evidence
- SCO6547: weak evidence
- SCO6546: weak evidence
- SCO3205: weak evidence
- htpX1 (SCO2202): strong evidence
- SCO6145: weak evidence
- SCO2335: weak evidence
- SCO3807: weak evidence
- SCO7311: weak evidence
- SCO7317: weak evidence
- SCO3110: weak evidence
- SCO3119: weak evidence
- atpB (SCO5367): weak evidence
- SCO7253: weak evidence
- SCO5333: weak evidence
- SCO7128: weak evidence
- SCO5669: weak evidence
- SCO6433: weak evidence
- SCO6435: weak evidence
- SCO6434: weak evidence
- SCO6437: weak evidence
- SCO5668: weak evidence
- SCO4246: weak evidence
- SCO7126: weak evidence
- SCO7127: weak evidence
- SCO2570: weak evidence
- SCO4247: weak evidence
- SCO4241: weak evidence
- SCO7238: weak evidence
- SCO7239: weak evidence
- SCO7542: weak evidence
- SCO7543: weak evidence
- SCO6899: weak evidence
- SCO7541: weak evidence
- SCO7546: weak evidence
- SCO7547: weak evidence
- SCO7544: weak evidence
- SCO7545: weak evidence
- SCO1208: weak evidence
- SCO4248: strong evidence
- SCO6512: weak evidence
- ptsI (SCO1391), phosphoenolpyruvate-protein phosphotransferase: weak evidence
- SCO7435: weak evidence
- SCO7430: weak evidence
- SCO7431: weak evidence
- nhaA3 (SCO3564): weak evidence
- SCO1304: weak evidence
- proC (SCO3337): weak evidence
- lipA (SCO2194): weak evidence
- SCO5808: weak evidence
- SCO1879: weak evidence
- SCO5807: weak evidence
- SCO4046: weak evidence
- SCO4047: weak evidence
- SCO4820: weak evidence
- SCO4821: weak evidence
- SCO4822: weak evidence
- SCO4823: weak evidence
- SCO1276, RNA polymerase ECF sigma factor: weak evidence
- SCO1275: weak evidence
- SCO4220: weak evidence
- SCO4221: weak evidence
- SCO4952: weak evidence
- SCO1052: weak evidence
- SCO5570: weak evidence
- SCO1056: weak evidence
- SCO1057: weak evidence
- SCO5578: weak evidence
- SCO2650: weak evidence
- SCO5977: weak evidence
- SCO5971: weak evidence
- SCO5970: weak evidence
- SCO5979: weak evidence
- SCO5978: weak evidence
- SCO2431: weak evidence
- SCO2433: weak evidence
- SCO2432: weak evidence
- SCO3924: weak evidence
- SCO3925, transcriptional regulator: weak evidence
- SCO3923: weak evidence
- SCO1695: weak evidence
- SCO2371: weak evidence
- SCO2505, ABC-transporter metal-binding lipoprotein: weak evidence
- SCO2724: weak evidence
- pyrG (SCO1776): weak evidence
- pyrB (SCO1487): weak evidence
- SCO6158: weak evidence
- SCO6159: weak evidence
- SCO6152: weak evidence
- SCO6153: weak evidence
- SCO6156: weak evidence
- SCO6157: weak evidence
- SCO6155: weak evidence
- SCO3690: weak evidence
- SCO3691: weak evidence
- SCO3698: weak evidence
- SCO3699: weak evidence
- SCO6021: weak evidence
- SCO4405: weak evidence
- SCO7339: strong evidence
- SCO7338: weak evidence
- SCO7334: weak evidence
- SCO7337: strong evidence
- SCO7336: strong evidence
- SCO3102: weak evidence
- SCO3103: weak evidence
- SCO7685: weak evidence
- uppP2 (SCO1326): weak evidence
- SCO7686: weak evidence
- SCO7681: weak evidence
- SCO7680: weak evidence
- SCO7683: weak evidence
- SCO6429: weak evidence
- SCO7722: weak evidence
- uppP1 (SCO7047): weak evidence
- SCO7088: weak evidence
- SCO7209: weak evidence
- SCO7208: weak evidence
- SCO7207: weak evidence
- glyQS (SCO2504): weak evidence
- SCO7591: weak evidence
- SCO7593: weak evidence
- SCO7592: weak evidence
- SCO1191: weak evidence
- SCO0318: weak evidence
- SCO1190: weak evidence
- SCO7446: weak evidence
- folB (SCO3400): weak evidence
- SCO7449: weak evidence
- SCO7448: weak evidence
- SCO0640: weak evidence
- SCO0317: weak evidence
- SCO0642: weak evidence
- SCO0643: weak evidence
- SCO1993: weak evidence
- SCO4816: weak evidence
- SCO4811: weak evidence
- SCO4812: weak evidence
- SCO1845: strong evidence
- SCO1844: strong evidence
- SCO1841: weak evidence
- SCO3520: weak evidence
- SCO5287: weak evidence
- SCO4781: weak evidence
- SCO4780: weak evidence
- ectA (SCO1864): weak evidence
- SCO5569: weak evidence
- rnpA (SCO3881): weak evidence
- SCO1517: weak evidence
- SCO4768, two-component regulator: weak evidence
- purC (SCO4071): weak evidence
- SCO5968: weak evidence
- SCO5969: weak evidence
- SCO1192: weak evidence
- SCO5142: weak evidence
- SCO5143: weak evidence
- SCO5144: weak evidence
- SCO5145: weak evidence
- SCO3919: weak evidence
- SCO2424: weak evidence
- SCO2428: strong evidence
- SCO3915: weak evidence
- SCO3916: weak evidence
- purK (SCO3060): weak evidence
- tam (SCO3132): weak evidence
- SCO3398: weak evidence
- SCO5365: weak evidence
- SCO3351: weak evidence
- SCO3350: weak evidence
- SCO3595, D-alanine:D-lactate ligase: weak evidence
- SCO3594, D-lactate dehydrogenase: weak evidence
- SCO3597: weak evidence
- SCO3593, hypothetical protein: weak evidence
- SCO3598: weak evidence
- SCO3922: weak evidence
- SCO1875: weak evidence
- SCO3773: weak evidence
- SCO3774: weak evidence
- ruvA (SCO1519): weak evidence
- ruvC (SCO1520): weak evidence
- ruvB (SCO1518): weak evidence
- SCO6272: strong evidence
- SCO5917: weak evidence
- SCO2350: strong evidence
- SCO2351: weak evidence
- SCO6180, transferase: weak evidence
- SCO6636: weak evidence
- SCO6635: weak evidence
- SCO5247: weak evidence
- SCO5833: weak evidence
- bar (SCO3203): weak evidence
- SCO1053: weak evidence
- SCO4934: weak evidence
- SCO3173: weak evidence
- SCO3172: weak evidence
- SCO4935: weak evidence
- nadD (SCO2579): weak evidence
- SCO6529: weak evidence
- SCO7692: weak evidence
- SCO6988: weak evidence
- SCO3007: weak evidence
- SCO7214: weak evidence
- SCO3004: weak evidence
- SCO3003: weak evidence
- SCO3002: weak evidence
- SCO7210: weak evidence
- SCO7218: weak evidence
- SCO1299: weak evidence
- SCO7078: weak evidence
- SCO7079: weak evidence
- SCO7077: weak evidence
- SCO7129: weak evidence
- SCO6850: weak evidence
- SCO7583: weak evidence
- glkA (SCO2126): weak evidence
- SCO3026: weak evidence
- SCO7450: weak evidence
- SCO7103: weak evidence
- SCO7100: weak evidence
- SCO7101: weak evidence
- SCO7456: weak evidence
- SCO7457: weak evidence
- SCO7458: weak evidence
- SCO0108: weak evidence
- SCO0107: weak evidence
- SCO0106: weak evidence
- SCO4156: weak evidence
- SCO4157: weak evidence
- SCO0103: weak evidence
- SCO0102: weak evidence
- SCO1986: weak evidence
- SCO0100: weak evidence
- SCO4402: strong evidence
- SCO4803: weak evidence
- SCO4804: weak evidence
- SCO1850: weak evidence
- SCO4020: weak evidence
- SCO5647: weak evidence
- SCO1549: weak evidence
- SCO0079: weak evidence
- SCO6755: weak evidence
- SCO1210: weak evidence
- SCO1215: strong evidence
- SCO4798: weak evidence
- mprR (SCO7433): weak evidence
- dnaE (SCO2064): weak evidence
- dnaG (SCO2468): weak evidence
- SCO4794: weak evidence
- dnaN (SCO3878): weak evidence
- SCO2985: weak evidence
- SCO2632: weak evidence
- SCO2631: weak evidence
- SCO2986, hypothetical protein: weak evidence
- SCO5511: weak evidence
- SCO5510: weak evidence
- SCO4773: weak evidence
- SCO4779: weak evidence
- SCO5999: weak evidence
- SCO5997: weak evidence
- SCO5996: weak evidence
- SCO7407: weak evidence
- SCO1184: weak evidence
- SCO1185: weak evidence
- pfkA3 (SCO1214): weak evidence
- SCO5427: weak evidence
- SCO5354: weak evidence
- cimA (SCO5529): weak evidence
- SCO5423: weak evidence
- SCO5422: weak evidence
- SCO2185: weak evidence
- SCO2184: weak evidence
- SCO2187: weak evidence
- SCO2186: weak evidence
- SCO5358: weak evidence
- SCO2183: weak evidence
- SCO5428: weak evidence
- SCO2740: weak evidence
- xlnC (SCO0105): weak evidence
- wblI (SCO5046): weak evidence
- SCO1431: weak evidence
- SCO1432: weak evidence
- SCO1433: weak evidence
- SCO1434: strong evidence
- rpmJ1 (SCO4726): weak evidence
- SCO3340: weak evidence
- SCO3341: weak evidence
- SCO2569: weak evidence
- SCO3584: weak evidence
- SCO3585: weak evidence
- SCO2293: weak evidence
- SCO3589, two component sensor kinase: weak evidence
- SCO2295: weak evidence
- SCO2294: weak evidence
- SCO5639: weak evidence
- SCO3901: strong evidence
- trpS2 (SCO4839): weak evidence
- trpS1 (SCO3334): weak evidence
- SCO2367: weak evidence
- SCO7080: weak evidence
- SCO2362: weak evidence
- SCO3762: weak evidence
- SCO2368: weak evidence
- SCO3761: weak evidence
- SCO2167: weak evidence
- SCO2166: weak evidence
- SCO2169: weak evidence
- SCO2168: weak evidence
- SCO3775: weak evidence
- SCO0751: weak evidence
- SCO6199: weak evidence
- SCO6196, acyl-CoA synthetase: weak evidence
- SCO6197: weak evidence
- SCO6627: weak evidence
- SCO6620: weak evidence
- SCO6622: weak evidence
- SCO3166: weak evidence
- SCO3167: weak evidence
- SCO6530: weak evidence
- SCO6442: weak evidence
- SCO6443: weak evidence
- SCO6444: weak evidence
- SCO6445: weak evidence
- SCO6005: weak evidence
- SCO7263: weak evidence
- SCO7262: weak evidence
- SCO7261: weak evidence
- SCO7260: weak evidence
- SCO6006: weak evidence
- hutI (SCO3070): weak evidence
- hutH (SCO4932): weak evidence
- snpA (SCO7432): weak evidence
- SCO7009: weak evidence
- SCO0963: weak evidence
- SCO7003: weak evidence
- SCO7001: weak evidence
- SCO7000: weak evidence
- SCO7007: weak evidence
- SCO7005: weak evidence
- SCO7004: weak evidence
- SCO6844: weak evidence
- SCO6845: weak evidence
- rpe (SCO1464): weak evidence
- SCO6843: weak evidence
- rph (SCO2904): weak evidence
- SCO6848: weak evidence
- SCO6849: weak evidence
- SCO4540: weak evidence
- glyA1 (SCO4837): weak evidence
- SCO6994: weak evidence
- SCO6995: weak evidence
- SCO7468: weak evidence
- SCO0118: weak evidence
- SCO0119: weak evidence
- SCO7719: weak evidence
- rpmH (SCO3880): weak evidence
- rpmE (SCO5359): weak evidence
- IS468B-ORF (SCO0098): weak evidence
- SCO4019: weak evidence
- SCO4018, hypothetical protein: weak evidence
- SCO4015: weak evidence
- SCO4016: weak evidence
- SCO4011: weak evidence
- SCO4013: weak evidence
- SCO4012: weak evidence
- SCO1881: weak evidence
- SCO1880: weak evidence
- SCO1887: weak evidence
- SCO1225: weak evidence
- SCO1224: weak evidence
- SCO1226: weak evidence
- SCO1223: weak evidence
- SCO1222: weak evidence
- SCO4903: weak evidence
- SCO4902: weak evidence
- SCO4900: weak evidence
- SCO5509: weak evidence
- ackA (SCO5424): weak evidence
- SCO2626: weak evidence
- SCO4587: weak evidence
- SCO4583: weak evidence
- arsI (SCO3067): weak evidence
- SCO1539: weak evidence
- SCO1538: weak evidence
- SCO5690: weak evidence
- SCO5691: weak evidence
- SCO5692: weak evidence
- SCO1537: weak evidence
- glyA3 (SCO5364): weak evidence
- SCO5982: weak evidence
- SCO5983: weak evidence
- SCO4345: weak evidence
- SCO4344: weak evidence
- SCO4346: weak evidence
- SCO4341: weak evidence
- SCO4340: weak evidence
- SCO4343: weak evidence
- SCO4342: weak evidence
- SCO7729: weak evidence
- SCO5161: weak evidence
- rpmE2-2 (SCO3427): weak evidence
- rpmE2-1 (SCO1150): weak evidence
- SCO5435: weak evidence
- SCO5436: weak evidence
- mfd (SCO3109): weak evidence
- SCO5431: weak evidence
- SCO2196: weak evidence
- SCO2195: strong evidence
- SCO1405: weak evidence
- SCO1155: weak evidence
- SCO1154: weak evidence
- SCO1061: weak evidence
- SCO1152: weak evidence
- SCO1151: weak evidence
- SCO1402: weak evidence
- SCO5261: weak evidence
- SCO0938: weak evidence
- SCO5262: weak evidence
- SCO1060: weak evidence
- adk (SCO4723): weak evidence
- SCO3379: weak evidence
- SCO3378: weak evidence
- SCO3808: weak evidence
- SCO3375: weak evidence
- SCO3374: weak evidence
- SCO3377: weak evidence
- SCO3376: weak evidence
- SCO3800: weak evidence
- SCO4000: weak evidence
- SCO1711: weak evidence
- SCO1710: weak evidence
- SCO2336: weak evidence
- SCO4007: weak evidence
- SCO3972: weak evidence
- SCO5064: weak evidence
- SCO7790: weak evidence
- SCO1331: weak evidence
- SCO2400: weak evidence
- SCO2370: weak evidence
- SCO1330: weak evidence
- SCO2567: weak evidence
- SCO2176: weak evidence
- murE (SCO2089): weak evidence
- lysA (SCO5353): weak evidence
- SCO6611: weak evidence
- SCO5755: weak evidence
- SCO6613: weak evidence
- SCO6612: weak evidence
- SCO6614: strong evidence
- SCO0223: weak evidence
- SCO3151: weak evidence
- SCO3150: weak evidence
- SCO3152: weak evidence
- SCO3396: weak evidence
- ndk (SCO2612): weak evidence
- SCO3394: weak evidence
- SCO3399: weak evidence
- SCO3231, CDA peptide synthetase II: weak evidence
- hppA (SCO3547): weak evidence
- SCO2791: weak evidence
- SCO6501, gas vesicle synthesis protein: weak evidence
- cobT (SCO2175): weak evidence
- SCO6275: weak evidence
- SCO7679: weak evidence
- SCO7693: weak evidence
- SCO7674: weak evidence
- SCO7675: weak evidence
- SCO7676: weak evidence
- SCO7677: weak evidence
- SCO7673: weak evidence
- SCO7691: weak evidence
- SCO5519: weak evidence
- SCO3025: weak evidence
- SCO7694: weak evidence
- SCO3027: weak evidence
- frr (SCO5627): weak evidence
- SCO6980: weak evidence
- SCO1024: weak evidence
- SCO7698: weak evidence
- SCO7018: weak evidence
- SCO7019: weak evidence
- SCO7699: weak evidence
- SCO7010: weak evidence
- SCO7011: weak evidence
- SCO7012: weak evidence
- SCO7013: weak evidence
- SCO7015: weak evidence
- SCO7017: weak evidence
- SCO6871: weak evidence
- SCO6870: weak evidence
- SCO6872: weak evidence
- SCO6879: weak evidence
- SCO5432: weak evidence
- SCO5518: weak evidence
- SCO2498: weak evidence
- SCO6473: weak evidence
- SCO7476: weak evidence
- SCO7477: weak evidence
- SCO7700: weak evidence
- SCO0433: weak evidence
- SCO0123: weak evidence
- SCO0124: weak evidence
- SCO0434, bifunctional maltose and glucose-specific PTS system components IICB: weak evidence
- SCO7498: weak evidence
- SCO7499: weak evidence
- SCO4008: weak evidence
- SC3A4.21c (SCO7095): weak evidence
- asd1 (SCO2640): weak evidence
- SCO4002, secreted protein: weak evidence
- SCO0725: weak evidence
- SCO0724: weak evidence
- SCO0723: weak evidence
- SCO0722: weak evidence
- hpd (SCO2927), 4-hydroxyphenylpyruvate dioxygenase: weak evidence
- SCO1899: weak evidence
- SCO5751: weak evidence
- SCO7399: weak evidence
- SCO5754, hypothetical protein: weak evidence
- SCO7213: weak evidence
- SCO7211: weak evidence
- SCO4918: weak evidence
- SCO4919: weak evidence
- SCO2537: weak evidence
- SCO4913: weak evidence
- SCO4914: weak evidence
- SCO4915: weak evidence
- SCO4916: weak evidence
- SCO4917: weak evidence

Regulon: SCO4230 regulon
